Reaction: (1R)-Glutathionyl-(2R)-hydroxy-1,2-dihydronaphthalene <-> (1R,2R)-3-[(1,2-Dihydro-2-hydroxy-1-naphthalenyl)thio]-2-oxopropanoic acid (SABIO-RK)